Pathway figure: Classification of nucleotide-binding oligomerization domain proteins (Nods)
Paper: Immune–neural connections: how the immune system’s response to infectious agents influences behavior. Robert H. McCusker, et al. J Exp Biol. 2013 Jan 1;216(1):84-98. PMC3515033, Fig. 3
Text mining of the figure suggests these Homo sapiens genes: NOD2, NOD1, TNF, IL1B

Caption: Classification of nucleotide-binding oligomerization domain proteins (Nods). Similar to TLRs, Nod1 and Nod2 are pattern recognition receptors (PRRs) responding to pathogen-associated molecular patterns (PAMPs) of bacterial origin (). Both Nods are localized to the cytoplasm, requiring either phagocytosis of bacteria and subsequent peptidoglycan entry into the cytoplasm or uptake of peptidoglycan by endocytosis, peptide transporters or pore-forming toxins. Nod1 is distributed across tissues and cell types whereas Nod2 is localized principally to leucocytes but can be induced in epithelium (; ). The primary difference between TLRs and Nods (and Nod-like receptors, NLRs) is the identity of the ligand and intracellular pathway. RICK or RIPK/RIP-2 initiate the eventual activation of NF-κB, as compared to MyD88 or TRIF. Similar to TLRs, Nods induce the expression and secretion of cytokines. For definitions, see List of abbreviations.
